Syt14 (MGI:MGI:2444490)
Organism: Mus musculus
Type: Gene Ontology causal activity model

Annotated activities:
- Syt14 has identical protein binding; input Syt14 [physical interaction: PMID 12801916]
- Syt14 has not calcium-dependent phospholipid binding [direct assay: PMID 12801916]
- Syt14 has phospholipid binding [direct assay: PMID 12801916]
- Syt14 has protein binding; input Syt16 [physical interaction: PMID 12801916]
Other statements:
- Syt14 (located in membrane) [sequence similarity: PMID 12801916]